6-Ketoprostaglandin F1 alpha
Sus scrofa, Comparative Toxicogenomics Database, MeSH D015121

Interactions in context:
- [15-Hydroxy-11 alpha,9 alpha-(epoxymethano)prosta-5,13-dienoic Acid co-treated with EDN1 protein] results in decreased chemical synthesis of 6-Ketoprostaglandin F1 alpha (PMID 16325014)
